Relations between molecules in a Homo sapiens pathway from HumanCyc.
These relations were computed from reaction records, so a cited paper may support only one of the underlying steps.

magnesium(2+) affects IMPA1 [PMID 1377913, 17068342].
INPP1 catalyses a step that precedes the step catalysed by BPNT2 [PMID 8390685]; IMPA1, IMPA2 [PMID 1377913, 2906139, 8390685, 9322233, 17068342].
INPP5A catalyses a step that precedes the step catalysed by INPP1 [PMID 1718960, 2906139, 7721860, 7761412, 8006039, 8013665 and 11 more].
Each of INPP5B, INPPL1 catalyses a step that precedes the step catalysed by INPP1 [PMID 1718960, 2906139, 7721860, 7761412, 8006039, 8013665 and 14 more].
INPP5F catalyses a step that precedes the step catalysed by INPP1 [PMID 8390685].
Each of INPP5J, OCRL catalyses a step that precedes the step catalysed by INPP1 [PMID 1718960, 7721860, 7761412, 8006039, 8390685, 8723348 and 7 more].
INPP5K catalyses a step that precedes the step catalysed by INPP1 [PMID 8390685, 10753883].
SYNJ1 catalyses a step that precedes the step catalysed by INPP1 [PMID 1718960, 2906139, 7721860, 7761412, 8006039, 8013665 and 15 more].
SYNJ2 catalyses a step that precedes the step catalysed by INPP1 [PMID 8390685, 9388224].
1D-myo-inositol 1,4,5-trisphosphate(6-) is consumed under control of INPP5A [PMID 1718960, 2906139, 7721860, 7761412, 8006039, 8013665 and 10 more]; INPP5B [PMID 1718960, 2906139, 7721860, 7761412, 8006039, 8013665 and 9 more]; INPP5F; INPP5J, OCRL [PMID 1718960, 7721860, 7761412, 8006039, 9430698, 10593988 and 1 more]; INPP5K [PMID 10753883]; INPPL1 [PMID 2906139, 7721860, 8006039, 8013665, 8530088, 8769125 and 5 more]; SYNJ1 [PMID 1718960, 2906139, 7721860, 7761412, 8006039, 8013665 and 10 more]; SYNJ2 [PMID 9388224].
1D-myo-inositol 1,4-bisphosphate(4-) is consumed under control of INPP1 [PMID 2906139, 8390685].
1D-myo-inositol 4-phosphate(2-) is consumed under control of BPNT2; IMPA1, IMPA2 [PMID 1377913, 2906139, 9322233, 17068342].
1D-myo-inositol 1,4,5-trisphosphate(6-) is used to produce 1D-myo-inositol 1,4-bisphosphate(4-) [PMID 2906139, 7721860, 8006039, 8013665, 8530088, 8769125 and 5 more].
1D-myo-inositol 1,4-bisphosphate(4-) is used to produce 1D-myo-inositol 4-phosphate(2-) [PMID 2906139, 8390685].
1D-myo-inositol 4-phosphate(2-) is used to produce myo-inositol [PMID 1377913, 2906139, 9322233].
BPNT2 controls production of myo-inositol.
Each of IMPA1, IMPA2 controls production of myo-inositol [PMID 1377913, 2906139, 9322233, 17068342].
INPP1 controls production of 1D-myo-inositol 4-phosphate(2-) [PMID 2906139, 8390685].
INPP5A controls production of 1D-myo-inositol 1,4-bisphosphate(4-) [PMID 2906139, 7721860, 8006039, 8013665, 8383126, 8530088 and 6 more].
INPP5B controls production of 1D-myo-inositol 1,4-bisphosphate(4-) [PMID 1718960, 2906139, 7721860, 8006039, 8013665, 8530088 and 6 more].
INPP5F controls production of 1D-myo-inositol 1,4-bisphosphate(4-).
INPP5J controls production of 1D-myo-inositol 1,4-bisphosphate(4-) [PMID 10593988].
INPP5K controls production of 1D-myo-inositol 1,4-bisphosphate(4-) [PMID 10753883].
INPPL1 controls production of 1D-myo-inositol 1,4-bisphosphate(4-) [PMID 2906139, 7721860, 8006039, 8013665, 8530088, 8769125 and 5 more].
OCRL controls production of 1D-myo-inositol 1,4-bisphosphate(4-) [PMID 7761412].
SYNJ1 controls production of 1D-myo-inositol 1,4-bisphosphate(4-) [PMID 2906139, 7721860, 8006039, 8013665, 8530088, 8552192 and 6 more].
SYNJ2 controls production of 1D-myo-inositol 1,4-bisphosphate(4-) [PMID 9388224].

Genes (13): BPNT2, IMPA1, IMPA2, INPP1, INPP5A, INPP5B, INPP5F, INPP5J, INPP5K, INPPL1, OCRL, SYNJ1, SYNJ2
Small molecules (5): 1D-myo-inositol 1,4,5-trisphosphate(6-); 1D-myo-inositol 1,4-bisphosphate(4-); 1D-myo-inositol 4-phosphate(2-); magnesium(2+); myo-inositol

Pathway: D-myo-inositol (1,4,5)-trisphosphate degradation